Organism: Mus musculus
Source: miRTarBase
Content: experimentally tested microRNA to target interactions; genes are those of the organism named

Weak evidence from HITS-CLIP, PMID 21258322 (2):
Edaradd Mpv17

Weak evidence from HITS-CLIP, PMID 23142080 (2):
- Mtf2 (metal response element binding transcription factor 2)
- Zfand5 (zinc finger, AN1-type domain 5)

Weak evidence from HITS-CLIP, PMID 23597149 (1):
Tfap2b

Weak evidence from HITS-CLIP, PMID 25083871 (3):
Frmpd4, Lrrc40, Mrgpre

microRNA: mmu-miR-3101-5p
